Curated chemical-gene interactions, Comparative Toxicogenomics Database
Organism: Homo sapiens

The compound results in decreased activity of protein:
- AOC3 (PMID 16081681)

Compound: N'-(2-phenylallyl)hydrazine (MeSH C506836)
